Automatic matches of the figure's words to Homo sapiens gene names (unchecked): WNT10B, SFRP5, DKK1, GSK3B, TNF, WNT5B

Caption: Wnt/β-catenin signaling in preadipocytes is initiated by expression of Wnt10b, Wnt10a, and Wnt6. Binding of these Wnts to transmembrane frizzled receptors and LRP coreceptors inhibits GSK3β leading to hypophosphorylation and stabilization of β-catenin in the cytoplasm. β-catenin is then translocated to the nucleus where it binds TCF/LEF transcription factors and activates downstream targets to inhibit preadipocyte differentiation. Factors from other inhibitory pathways converge on the Wnt/β-catenin pathway to block adipocyte conversion. TNFα signals through its receptor, TNFα receptor-1, to stabilize β-catenin and activate downstream pathways. Testosterone inhibits adipogenesis in part by stimulating interactions between androgen receptor and β-catenin. This complex travels to the nucleus to promote β-catenin-mediated gene transcription. DKK1 and Wnt5b are transiently induced during adipogenesis and stimulate preadipocyte differentiation. DKK1 prevents Wnt signaling by inhibiting LRP coreceptors, while Wnt5b promotes differentiation through an unknown mechanism. As adipogenesis proceeds, the expression of another Wnt inhibitor, Cby, is induced. Cby binds β-catenin in the nucleus and prevents coactivation of TCF/LEF transcription factors. Finally, binding of β-catenin to PPARγ leads to rapid degradation of β-catenin through a mechanism that involves the proteosome. (−) indicates factors that inhibit preadipocyte differentiation and (+) denotes factors that stimulate the process.
Paper: Wnt/β-catenin signaling in adipogenesis and metabolism. Tyler C. Prestwich, et al. Curr Opin Cell Biol. ;19(6):612-617. PMC2709272, Figure 1
Pathway figure: Wnt/Beta-catenin signaling in adipogenesis and metabolism
